# ASTE1, asteroid homolog 1 (Drosophila) (Macaca mulatta)

Lipid-related gene in the LIPID MAPS Proteome Database (LMP013835). Gene ID 719271. UniProt F7DBN4.

Alternate names: asteroid homolog 1 (Drosophila);
Map Location: chromosome:2
GO function: nuclease activity (IEA)
GO process: DNA repair (IEA)
Domains: Asteroid; PIN domain-like; XPG N-terminal